MNXR164526: reaction in the MetaNetX namespace

Reaction: akuammicine (MNXM1363728) + H(+) (MNXM1) + formate (MNXM39) = 17-dehydropreakuammicine hydrate (MNXM819156)
Mass and charge balanced.

The same reaction in each source database:
- MetaCyc RXN-19980: intermediate IV => akuammicine + formate + H+
- Rhea 79595: 17-dehydropreakuammicine hydrate = akuammicine + formate + H(+)
